Candidate Homo sapiens genes, from OCR of the figure and alias matching: IRS4, FOXO1, AKT2, FOXO6, PTEN, FOXO3, AKT1, TLE7, IRS2, PDK1, FOXO4, CDKN1B, IRS1, MTOR, AKT3

Caption: (A) The insulin receptor signaling pathway is conserved in mammals, C. elegans, and Drosophila. (B) Identification of a Drosophila homolog of FOXO/DAF-16. Sequence alignment showing the high degree of conservation displayed in the DNA-binding domains of FOXO4 and dFOXO. The three conserved Akt phosphorylation motifs are boxed, and the amino acids that can be phosphorylated are in boldface. Asterisks mark identical amino acids; colons mark conserved amino acid changes; dots indicate weakly conserved changes. (C) FOXO family members have a 5-amino-acid insertion between helices 2 and 3 in the DNA-binding domain, which is lacking in the rest of forkhead-related proteins. (D) Antibodies raised against recombinant C- and N-terminal regions of dFOXO recognize a band with similar mobility in Drosophila S2 cell extracts. A representation of dFOXO indicating the fragments used for antibody production is shown below. (E) Insulin treatment produces a slower-mobility form of dFOXO (marked with an asterisk) that is detected with endogenous (lanes 1,2) or overexpressed (lanes 3,4) dFOXO. (F) Overexpressed dFOXO is phosphorylated upon insulin treatment of S2 cells (lane 2). Pretreatment of samples with LY294002 before insulin treatment reduces the amount of dFOXO that is phosphorylated (lane 3). dFOXOA3 is not phosphorylated upon insulin treatment (lanes 4–6). The lower panel shows the same samples after phosphatase treatment. A scheme representing wild-type and mutant dFOXO is shown below.
Paper: Control of cell number by Drosophila FOXO: downstream and  feedback regulation of the insulin receptor pathway. Oscar Puig, et al. Genes Dev. 2003 Aug 15;17(16):2006-2020. PMC196255
Pathway figure: Control of cell number by Drosophila FOXO: downstream and  feedback regulation of the insulin receptor pathway
